Organisms with evidence: Acidianus ambivalens
Source: MetaCyc

Reactions in order:
1. 4 S0 + 4 H2O + oxygen => 2 hydrogen sulfide + 2 sulfite + 4 H+ (EC 1.13.11.55)
   enzyme: sulfur oxygenase reductase [Acidianus ambivalens], encoded by sor (P29082); inhibited by iodoacetate, p-chloromercuribenzoate, N-ethylmaleimide, Fe2+, FAD, Fe3+

Genes (1): sor

Pathway name: sulfur disproportionation II (aerobic)

Identifier: PWY-5302
Pathway class: Other; Sulfur Disproportionation
Expected taxonomic range: Aquificae; Thermoprotei; Thermoplasmata
